siderophore biosynthesis in Escherichia coli UM146
Subsystem of iUMN146_1321, a genome-scale metabolic model of Escherichia coli UM146. It holds 1 reaction and 1 gene.

- Isochorismate -> Pyruvate + Salicylate in the cytosol. Salicylate synthase (EC 4.2.99.21), encoded by UM146_07315. Rhea 27875, 27876; KEGG R06602; MetaNetX MNXR104269.